Pathway: protein lipoylation via endogenous pathway
Organism: Gluconacetobacter diazotrophicus (strain ATCC 49037 / DSM 5601 / CCUG 37298 / CIP 103539 / LMG 7603 / PAl5)

Class: Protein modification

Sub-pathway: protein N(6)-(lipoyl)lysine from octanoyl-[acyl-carrier-protein]
Step 1 of 2: Octanoyltransferase, gene lipB (GDI1897), UniProt A9HJ12, EC 2.3.1.181
  octanoyl-[ACP] + L-lysyl-[protein] = N(6)-octanoyl-L-lysyl-[protein] + holo-[ACP] + H(+) [RHEA:17665]
  Location: Cytoplasm
  Evidence for the pathway: by sequence model
